MNXR198536: 2-Octaprenyl-6-methoxy-benzoquinol methylase

Reaction: S-adenosyl-L-homocysteine + 2-Octaprenyl-3-methyl-6-methoxy- 1,4-benzoquinol + H(+) = S-adenosyl-L-methionine + 2-Octaprenyl-6-methoxy-1,4-benzoquinol
Mass and charge balanced.
EC numbers: 2.1.1.201 (2-methoxy-6-polyprenyl-1,4-benzoquinol methylase)

The same reaction in each source database:
- BiGG OMBZLM (2-Octaprenyl-6-methoxy-benzoquinol methylase): 2-Octaprenyl-3-methyl-6-methoxy- 1,4-benzoquinol + S-Adenosyl-L-homocysteine + H+ = 2-Octaprenyl-6-methoxy-1,4-benzoquinol + S-Adenosyl-L-methionine
- BiGG OMBZLMm (2-Octaprenyl-6-methoxy-benzoquinol methylase,mitochondrial): S-Adenosyl-L-homocysteine + H+ + 2-Octaprenyl-3-methyl-6-methoxy- 1,4-benzoquinol = S-Adenosyl-L-methionine + 2-Octaprenyl-6-methoxy-1,4-benzoquinol
- VMH OMBZLM: S-Adenosyl-L-methionine + 2-Octaprenyl-6-methoxy-1,4-benzoquinol => h + S-Adenosyl-L-homocysteine + 2-Octaprenyl-3-methyl-6-methoxy- 1,4-benzoquinol
